cbx6b (ZFIN:ZDB-GENE-110613-1)
GO-CAM causal activity model. Organism: Danio rerio.

Annotated activities:
- cbx6b acts causally upstream of or within hematopoietic progenitor cell differentiation [PMID 24240475]